Angiotensin Maturation 7 (Mouse)
Organism: Mus musculus
Type: Gene Ontology causal activity model
This pathway describes the direct conversion of angiotensin I to angiotensin (1-7).
wasDerivedFrom: gomodel:R-HSA-2022377

Activities:
1. aspartic-type endopeptidase activity, enabled by Ren1 [PMID 27649628]
   output: angiotensin I dizwitterion
   part of: angiotensin maturation [PMID 27649628]

2. metallopeptidase activity, enabled by Mme [PMID 15283675, PMID 27649628]
   angiotensin I dizwitterion => Ile(5)-angiotensin II (1-7) dizwitterion
   part of: angiotensin maturation [PMID 15283675, PMID 27649628]

Gene products: Mme, Ren1